Astemizole
Canis lupus familiaris, Comparative Toxicogenomics Database, MeSH D016589

Interactions in context:
- Astemizole binds to and results in decreased activity of KCNH2 protein (PMID 12388285)
